Variant: GABRA1 mutation
KEGG variant 2554v1, Homo sapiens
Type: Loss of function
Gene: GABRA1  gamma-aminobutyric acid receptor subunit alpha-1 precursor

[Variations]
mutations; OmimVar: 137160

[Networks]
Neuroactive ligand signaling (nt06544)
Cadherin signaling (nt06549)

[Diseases]
Early infantile epileptic encephalopathy (H00606)
Idiopathic generalized epilepsies (H00808)
Childhood absence epilepsy (H02215)
Juvenile myoclonic epilepsy (H02217)

[References]
Cossette P et al. Mutation of GABRA1 in an autosomal dominant form of juvenile myoclonic epilepsy. Nat Genet 31:184-9 (2002) doi:10.1038/ng885
Steudle F et al. A novel de novo variant of GABRA1 causes increased sensitivity for GABA in vitro. Sci Rep 10:2379 (2020) doi:10.1038/s41598-020-59323-6
Carvill GL et al. GABRA1 and STXBP1: novel genetic causes of Dravet syndrome. Neurology 82:1245-53 (2014) doi:10.1212/WNL.0000000000000291
